Relations of Homo sapiens H2BC7 in PhosphoSitePlus, through Pathway Commons

H2BC7 has its phosphorylation controlled by AURKB [PMID 21253578, 22267324, 22617229, 24719451, 25884760, 27251275].